Activin receptor type-2B (gene ACVR2B, UniProt Q95126, BMDBP00152)

Organism: Bos taurus
Type: enzyme
EC: 2.7.11.30
General function: Involved in activin receptor activity
Specific function: Transmembrane serine/threonine kinase activin type-2 receptor forming an activin receptor complex with activin type-1 serine/threonine kinase receptors (ACVR1, ACVR1B or ACVR1c). Transduces the activin signal from the cell surface to the cytoplasm and is thus regulating many physiological and pathological processes including neuronal differentiation and neuronal survival, hair follicle development and cycling, FSH production by the pituitary gland, wound healing, extracellular matrix production, immunosuppression and carcinogenesis. Activin is also thought to have a paracrine or autocrine role in follicular development in the ovary. Within the receptor complex, the type-2 receptors act as a primary activin receptors (binds activin-A/INHBA, activin-B/INHBB as well as inhibin-A/INHA-INHBA). The type-1 receptors like ACVR1B act as downstream transducers of activin signals. Activin binds to type-2 receptor at the plasma membrane and activates its serine-threonine kinase. The activated receptor type-2 then phosphorylates and activates the type-1 receptor. Once activated, the type-1 receptor binds and phosphorylates the SMAD proteins SMAD2 and SMAD3, on serine residues of the C-terminal tail. Soon after their association with the activin receptor and subsequent phosphorylation, SMAD2 and SMAD3 are released into the cytoplasm where they interact with the common partner SMAD4. This SMAD complex translocates into the nucleus where it mediates activin-induced transcription. Inhibitory SMAD7, which is recruited to ACVR1B through FKBP1A, can prevent the association of SMAD2 and SMAD3 with the activin receptor complex, thereby blocking the activin signal. Activin signal transduction is also antagonized by the binding to the receptor of inhibin-B via the IGSF1 inhibin coreceptor (By similarity).

Associated metabolites:
Magnesium; Manganese; ADP; Phosphate